Scott2024 - Genome-scale metabolic model of Clostridium luticellarii (BioModels MODEL2411260001): Phenylalanine, tyrosine and tryptophan biosynthesis
Organism: Clostridium luticellarii
20 reactions and 17 genes.
The model assigns no subsystems; reactions are grouped by the KEGG pathway of their KEGG reaction, so a group may be only a fragment of its pathway.

1. Tyrosine transaminase (TYRTA), EC 2.6.1.57, 2.6.1.5, 2.6.1.9, 2.6.1.1
   2-Oxoglutarate + L-Tyrosine ⇌ 3-(4-Hydroxyphenyl)pyruvate + L-Glutamate  (cytosol)
   Genes: CLJU_RS02275

2. Phenylalanine transaminase (PHETA1), EC 2.6.1.57, 2.6.1.5, 2.6.1.9, 2.6.1.1
   2-Oxoglutarate + L-Phenylalanine ⇌ L-Glutamate + Phenylpyruvate  (cytosol)
   Genes: CLJU_RS02275

3. 3-deoxy-D-arabino-heptulosonate 7-phosphate synthetase (DDPA), EC 2.5.1.54
   D-Erythrose 4-phosphate + H2O + Phosphoenolpyruvate → 2-Dehydro-3-deoxy-D-arabino-heptonate 7-phosphate + Phosphate  (cytosol)
   Genes: PRR82877.1

4. 3-dehydroquinate synthase (DHQS), EC 4.2.3.4
   2-Dehydro-3-deoxy-D-arabino-heptonate 7-phosphate → 3-Dehydroquinate + Phosphate  (cytosol)
   Genes: CLJU_RS14385

5. 3-dehydroquinate dehydratase, irreversible (DHQTi), EC 4.2.1.10
   3-Dehydroquinate ⇌ 3-Dehydroshikimate + H2O  (cytosol)
   Genes: CLJU_RS14190

6. Shikimate dehydrogenase (SHK3Dr), EC 1.1.1.25, 1.1.1.282
   3-Dehydroshikimate + H+ + NADPH ⇌ NADP+ + Shikimate  (cytosol)
   Genes: PRR82871.1

7. Shikimate kinase (SHKK), EC 2.7.1.71
   ATP + Shikimate → ADP + H+ + Shikimate 5-phosphate  (cytosol)
   Genes: PRR82870.1

8. 3-phosphoshikimate 1-carboxyvinyltransferase (PSCVT), EC 2.5.1.19
   Phosphoenolpyruvate + Shikimate 5-phosphate ⇌ 5-O-(1-Carboxyvinyl)-3-phosphoshikimate + Phosphate  (cytosol)
   Genes: PRR82874.1

9. Chorismate synthase (CHORS), EC 4.2.3.5
   5-O-(1-Carboxyvinyl)-3-phosphoshikimate → Chorismate + Phosphate  (cytosol)
   Genes: CLJU_RS14375

10. Anthranilate synthase (ANS), EC 4.1.3.27
   Chorismate + L-Glutamine → Anthranilate + L-Glutamate + H+ + Pyruvate  (cytosol)
   Genes: PRR82479.1 and PRR78954.1

11. Anthranilate phosphoribosyltransferase (ANPRT), EC 2.4.2.18
   Anthranilate + 5-Phospho-alpha-D-ribose 1-diphosphate → Diphosphate + N-(5-Phospho-D-ribosyl)anthranilate  (cytosol)
   Genes: PRR82481.1

12. Phosphoribosylanthranilate isomerase (irreversible) (PRAIi), EC 5.3.1.24
   N-(5-Phospho-D-ribosyl)anthranilate ⇌ 1-(2-Carboxyphenylamino)-1-deoxy-D-ribulose 5-phosphate  (cytosol)
   Genes: CLJU_RS07895

13. Indole-3-glycerol-phosphate synthase (IGPS), EC 4.1.1.48
   1-(2-Carboxyphenylamino)-1-deoxy-D-ribulose 5-phosphate + H+ → C'-(3-Indolyl)-glycerol 3-phosphate + CO2 + H2O  (cytosol)
   Genes: CLJU_RS07890

14. Tryptophan synthase (indoleglycerol phosphate) (TRPS1), EC 4.2.1.20
   C'-(3-Indolyl)-glycerol 3-phosphate + L-Serine → Glyceraldehyde 3-phosphate + H2O + L-Tryptophan  (cytosol)
   Genes: CLJU_RS07905 and CLJU_RS07900

15. Tryptophan synthase (indoleglycerol phosphate) (TRPS3), EC 4.1.2.8, 4.2.1.20
   C'-(3-Indolyl)-glycerol 3-phosphate → Glyceraldehyde 3-phosphate + Indole  (cytosol)
   Genes: CLJU_RS07905

16. Tryptophan synthase (indole) (TRPS2), EC 4.2.1.122, 4.2.1.20
   Indole + L-Serine → H2O + L-Tryptophan  (cytosol)
   Genes: CLJU_RS07900

17. Anthranilate synthase 2 (ANS2), EC 4.1.3.27
   Chorismate + Ammonium → Anthranilate + H2O + H+ + Pyruvate  (cytosol)
   Genes: PRR82479.1 and PRR78954.1

18. Chorismate mutase (CHORM), EC 5.4.99.5
   Chorismate → Prephenate  (cytosol)
   Genes: PRR82872.1 or PRR82872.1

19. Prephenate dehydrogenase (PPND), EC 1.3.1.12
   NAD+ + Prephenate → 3-(4-Hydroxyphenyl)pyruvate + CO2 + NADH  (cytosol)
   Genes: PRR82876.1

20. Prephenate dehydratase (PPNDH), EC 4.2.1.91, 4.2.1.51
   H+ + Prephenate → CO2 + H2O + Phenylpyruvate  (cytosol)
   Genes: PRR82872.1

Genes: CLJU_RS14375, CLJU_RS14190, CLJU_RS14385, CLJU_RS07890, CLJU_RS02275, CLJU_RS07900, CLJU_RS07905, CLJU_RS07895, PRR82870.1, PRR82876.1, PRR82874.1, PRR82479.1, PRR78954.1, PRR82872.1, PRR82871.1, PRR82877.1, PRR82481.1